Comparison of porcine milk microRNA expression in milk exosomes versus whole swine milk and prediction of target genes
Comparison of porcine milk microRNA expression in milk exosomes versus whole swine milk and prediction of target genes. Zhihong Liu, et al. Arch Anim Breed. 2022;65(1):37-46. PMC8814829, F4

The location of the upregulated miRNA target genes in the PI3K-Akt signalling pathway. The target genes of the upregulated miRNA are red.

Automatic matches of the figure's words to Homo sapiens gene names (unchecked): BCR, CD19, RAC1, BAS, TSC2, BAD, MDM2, NEB, BRCA1, RBL2, F2, MEI1, MB
Automatic matches of the figure's words to Mus musculus gene names (unchecked): Bcr, Cd19, ap, Rac1, Bas, tp, Tsc2, Bad, tor, Mdm2, Neb, Brca1, Rbl2, Mei1, Mb, ag, Eye1
